Export of ions

Organism: Bacillus subtilis 168
Source: SubtiWiki functional category

Genes and their functions:
- natA (BSU_02750): sodium export
   product: Na+ ABC transporter (export) (ATP-binding protein)
   reaction: ATP + H2O + Na+ => ADP + H+ + Na+ + phosphate (according to UniProt)
   localization: membrane associated (via natB) [PMID 10092453]
- natB (BSU_02760): sodium export
   product: Na+ ABC transporter (export) (membrane protein)
   reaction: ATP + H2O + Na+ => ADP + H+ + Na+ + phosphate (according to UniProt)
   localization: cell membrane (according to UniProt)

Parent categories: Cellular processes > Transporters > ABC transporters > Exporters
